MNXR176990: RXN-7716.c

Reaction: NADH + H(+) + Oxo-glutarate-dehydrogenase-lipoyl = Oxo-glutarate-dehydrogenase-DH-lipoyl + NAD(+)
Mass and charge balanced.
Compounds:
- NADH (MNXM10; chebi:57945), C21H27N7O14P2, charge -2, SMILES NC(=O)C1=CN([C@@H]2O[C@H](COP(=O)([O-])OP(=O)([O-])OC[C@H]3O[C@@H](N4C=NC5=C4N=CN=C5N)[C@H](O)[C@@H]3O)[C@@H](O)[C@H]2O)C=CC1
- H(+) (MNXM1; mnx:PROTON), H, charge 1, SMILES [H+]
- Oxo-glutarate-dehydrogenase-lipoyl (MNXM727569; seedM:cpd27765), C15H27N2O2S2*2, charge 1, SMILES [*]CC(=O)[C@H](CCCCNC(=O)CCCC[C@H]1CCSS1)[NH2+][*]
- Oxo-glutarate-dehydrogenase-DH-lipoyl (MNXM727566; seedM:cpd27764), C15H29N2O2S2*2, charge 1, SMILES [*]CC(=O)[C@H](CCCCNC(=O)CCCCC(S)CCS)[NH2+][*]
- NAD(+) (MNXM8; chebi:57540), C21H26N7O14P2, charge -1, SMILES NC(=O)C1=CC=C[N+]([C@@H]2O[C@H](COP(=O)([O-])OP(=O)([O-])OC[C@H]3O[C@@H](N4C=NC5=C4N=CN=C5N)[C@H](O)[C@@H]3O)[C@@H](O)[C@H]2O)=C1
EC numbers: 1.8.1.4 (dihydrolipoyl dehydrogenase)

The same reaction in each source database:
- ModelSEED rxn24411 (RXN-7716.c): NAD + Oxo-glutarate-dehydrogenase-DH-lipoyl = NADH + H+ + Oxo-glutarate-dehydrogenase-lipoyl
- ModelSEED rxn28360 (RXN-7716.d): NAD + Oxo-glutarate-dehydrogenase-DH-lipoyl = NADH + H+ + Oxo-glutarate-dehydrogenase-lipoyl
- ModelSEED rxn28361 (RXN-7716.m): NAD + Oxo-glutarate-dehydrogenase-DH-lipoyl = NADH + H+ + Oxo-glutarate-dehydrogenase-lipoyl
- ModelSEED rxn38435 (RXN-7716.r): NAD + Oxo-glutarate-dehydrogenase-DH-lipoyl = NADH + H+ + Oxo-glutarate-dehydrogenase-lipoyl
